# FCN3-MASP2 lectin-protease complex
Organism: Homo sapiens
Complex Portal accession: CPX-6239
Also called: H-Ficolin complex; Ficolin-3 complex

Calcium-dependent pattern-recognition receptor and serine protease complex of the lectin pathway (LP) of complement activation. Activates the LP by binding sugar moieties and acetyl groups of pathogen-associated molecular patterns (PAMPs) displayed on microbes via the lectin FCN3 subcomplex. Binds preferentially to N-acetylglucosamines (GlcNAc), GlcNAc, D-fucose, mono/oligosaccharide and lipopolysaccharides. Mainly expressed in liver and kidney. Mainly present in peripheral blood leukocytes, monocytes and granulocytes. MASP2 protease is probably activated by cleavage by a MASP1 from a neighbouring FCN3-MASP1 complex (CPX-6179) and in turn cleaves and activates complement precursors C4 (P0C0L4) and C2 (P06681) to form C3 convertase complexes C4b2a-A (CPX-5675) and C4b2a-B (CPX-6156).

Properties: Three identical, fibrinogen-like coiled-coil helices of FCN3 form stable trimers that associate in their N-terminal half to form a stalk and terminate in a C-terminal globular domain. These trimers may further oligomerize through their N‐terminal regions. The collagen‐like triple helix domain provides the interaction site for MASPs. MASP1 protruding from FCN3-MASP1 complex (CPX-6179) probably binds and activates MSAP2 protease in this complex possibly forming a larger complex. MASP2 is activated by proteolytic cleavage into a heavy and light chain which remain bound to each other within the larger complex. MAp19 (sMAP) is an isoform of MASP2 (O00187-2) and may act as an accessory protein of this complex.

Gene Ontology: calcium ion binding (GO:0005509); extracellular space (GO:0005615); carbohydrate binding (GO:0030246); pattern recognition receptor activity (GO:0038187); extrinsic component of external side of plasma membrane (GO:0031232); cell surface pattern recognition receptor signaling pathway (GO:0002752); complement activation, lectin pathway (GO:0001867); serine-type endopeptidase activity (GO:0004252); proteolysis (GO:0006508); serine-type endopeptidase complex (GO:1905370); positive regulation of opsonization (GO:1903028)

Components:
1. MASP2 processed chain (Mannan-binding lectin serine protease 2, UniProt O00187-PRO_0000027599)
2. MASP2 processed chain (Mannan-binding lectin serine protease 2, UniProt O00187-PRO_0000027600)
3. FCN3 (Ficolin-3, UniProt O75636)

EC: 3.4.21
PDB structures: 2j5z, 2j64, 1szb
Evidence: biological system reconstruction evidence based on inference from background scientific knowledge used in manual assertion (ECO:0005547)
References: PMID 26489954, PMID 11907111, PMID 17215869